Organism: Fervidobacterium nodosum (strain ATCC 35602 / DSM 5306 / Rt17-B1)

Sub-pathway: AMP from ADP
Step 1 of 1: Adenylate kinase, gene adk (Fnod_1117), UniProt A7HM31, EC 2.7.4.3
  AMP + ATP = 2 ADP [RHEA:12973]
  Location: Cytoplasm
  Function: Catalyzes the reversible transfer of the terminal phosphate group between ATP and AMP. Plays an important role in cellular energy homeostasis and in adenine nucleotide metabolism.
  Evidence for the pathway: by sequence model

Sub-pathway: AMP from adenine
Step 1 of 1: Adenine phosphoribosyltransferase, gene apt (Fnod_0873), UniProt A7HLE2, EC 2.4.2.7
  AMP + diphosphate = 5-phospho-alpha-D-ribose 1-diphosphate + adenine [RHEA:16609]
  Location: Cytoplasm
  Evidence for the pathway: by sequence model

Pathway: AMP biosynthesis via salvage pathway (purine metabolism) in Fervidobacterium nodosum (strain ATCC 35602 / DSM 5306 / Rt17-B1).
